MNXR144400: cyanohydrin beta-glucosyltransferase

Reaction: UDP (MNXM1102128) + 2-Hydroxy-3-methoxyphenylmethyl beta-D-glucoside (MNXM165925) = UDP-alpha-D-glucose (MNXM1364019) + 2-Hydroxy-3-methoxybenzyl alcohol (MNXM165924)
Not balanced or not checked.
Compounds:
- UDP (MNXM1102128; chebi:58223), C9H11N2O12P2, charge -3, SMILES O=C1C=CN([C@@H]2O[C@H](COP(=O)([O-])OP(=O)([O-])[O-])[C@@H](O)[C@H]2O)C(=O)N1
- 2-Hydroxy-3-methoxyphenylmethyl beta-D-glucoside (MNXM165925; sabiorkM:28857)
- UDP-alpha-D-glucose (MNXM1364019; chebi:58885), C15H22N2O17P2, charge -2, SMILES O=C1C=CN([C@@H]2O[C@H](COP(=O)([O-])OP(=O)([O-])O[C@H]3O[C@H](CO)[C@@H](O)[C@H](O)[C@H]3O)[C@@H](O)[C@H]2O)C(=O)N1
- 2-Hydroxy-3-methoxybenzyl alcohol (MNXM165924; sabiorkM:28858), C8H10O3, charge 0, SMILES COC1=CC=CC(CO)=C1O
EC numbers: 2.4.1.85 (cyanohydrin beta-glucosyltransferase)

The same reaction in each source database:
- SABIO-RK 13489: UDPglucose + 2-Hydroxy-3-methoxybenzyl alcohol = UDP + 2-Hydroxy-3-methoxyphenylmethyl beta-D-glucoside
